EC 3.13.2.1: adenosylhomocysteinase (BRENDA) (part 4 of 5)

Manszewski, T.; Singh, K.; Imiolczyk, B.; Jaskolski, M. Structural enzymology at the legume-microbe interface: S-adenosyl-L-homocysteine hydrolase of rhizobia (2013), Biotechnologia, 94, 38-39.
Organisms: Bradyrhizobium elkanii
Natural substrates and products: S-adenosyl-L-homocysteine + H2O <=> L-homocysteine + adenosine
Cofactors: NAD+
Subunits: homotetramer (x-ray crystallography)
Crystal structure: hanging drop vapor diffusion method
Names used: S-adenosyl-L-homocysteine hydrolase; SAHase

Du, Q.; Wang, L.; Zhou, D.; Yang, H.; Gong, C.; Pan, W.; Zhang, D. Allelic variation within the S-adenosyl-L-homocysteine hydrolase gene family is associated with wood properties in Chinese white poplar (Populus tomentosa) (2014), BMC Genet., 15 Suppl 1, S4.
Organisms: Populus tomentosa
Protein: A0A075TMT0, L0AUI8
Natural substrates and products: S-adenosyl-L-homocysteine + H2O -> L-homocysteine + adenosine
Function: physiological function (the enzyme plays a key role promoting transmethylation reactions in the secondary cell walls biosynthesis in trees)
Source tissue: xylem (high expression)
Subunits: x * 53170, calculated from amino acid sequence; x * 53360, calculated from amino acid sequence
Molecular weight: 53170 Da (x * 53170, calculated from amino acid sequence); 53360 Da (x * 53360, calculated from amino acid sequence)
pI: 5.8 (calculated from amino acid sequence); 6.2 (calculated from amino acid sequence)
Names used: S-adenosyl-L-homocysteine hydrolase; SAHHA (isoform); SAHHB (isoform)

Tan, X.; Wang, P.; Nian, S.; Wang, G. Design and synthesis of amide derivatives as S-adenosyl-L-homocysteine hydrolase inhibitors (2014), Chem. Pharm. Bull., 62, 112-117.
Organisms: Mycobacterium tuberculosis
Natural substrates and products: S-adenosyl-L-homocysteine + H2O <=> L-homocysteine + adenosine
Inhibitors (-): 2-((2-((2-(diethylamino)ethyl)amino)-2-oxoethyl)(4-fluorophenyl)amino)-N-(isoindolin-2-yl)-N-methylacetamide (4.56% inhibition at 0.0025 mM; 8.23% inhibition at 0.0025 mM); 2-((2-((2-(diethylamino)ethyl)amino)-2-oxoethyl)(4-tolyl)-amino)-N-(isoindolin-2-yl)-N-methylacetamide (4.89% inhibition at 0.0025 mM); 2-((2-((2-(diethylamino)ethyl)amino)-2-oxoethyl)-(1-methyl-1H-indazol-5-yl)amino)-N-(isoindolin-2-yl)-N-methylacetamide (30.19% inhibition at 0.0025 mM); 2-((2-((2-(diethylamino)ethyl)amino)-2-oxoethyl)-(2-methyl-2H-indazol-5-yl)amino)-N-(isoindolin-2-yl)-N-methylacetamide (27.15% inhibition at 0.0025 mM); 2-((2-((2-(ethylamino)ethyl)amino)-2-oxoethyl)(1-methyl-1H-indazol-5-yl)amino)-N-(isoindolin-2-yl)-N-methylacetamide (85.72% inhibition at 0.0025 mM); 2-((2-((2-(ethylamino)ethyl)amino)-2-oxoethyl)(2-methyl-2H-indazol-5-yl)amino)-N-(isoindolin-2-yl)-N-methylacetamide (86.56% inhibition at 0.0025 mM); 2-((2-((2-(ethylamino)ethyl)amino)-2-oxoethyl)(4-tolyl)amino)-N-(isoindolin-2-yl)-N-methylacetamide (19.23% inhibition at 0.0025 mM); 2-((4-(1H-pyrrol-1-yl)phenyl)(2-((2-(diethylamino)-ethyl)amino)-2-oxoethyl)amino)-N-(isoindolin-2-yl)-N-methylacetamide (20.16% inhibition at 0.0025 mM); 2-((4-(1H-pyrrol-1-yl)phenyl)(2-((2-(ethylamino)-ethyl)amino)-2-oxoethyl)amino)-N-(isoindolin-2-yl)-N-methylacetamide (79.46% inhibition at 0.0025 mM); 2-((4-(1H-pyrrol-1-yl)phenyl)(2-oxo-2-((2-(piperidin-1-yl)ethyl)amino)ethyl)amino)-N-(isoindolin-2-yl)-N-methylacetamide (21.46% inhibition at 0.0025 mM); 2-((4-fluorophenyl)(2-oxo-2-((2-(piperidin-1-yl)ethyl)-amino)ethyl)amino)-N-(isoindolin-2-yl)-N-methylacetamide (2.63% inhibition at 0.0025 mM); 3-deazaadenosine (35.37% inhibition at 0.0025 mM); aristeromycin (98.35% inhibition at 0.0025 mM); DZ2002; N-(isoindolin-2-yl)-N-methyl-2-((1-methyl-1H-indazol-5-yl)(2-oxo-2-((2-(piperidin-1-yl)ethyl)amino)ethyl)amino)-acetamide (54.24% inhibition at 0.0025 mM); N-(isoindolin-2-yl)-N-methyl-2-((2-methyl-2H-indazol-5-yl)(2-oxo-2-((2-(piperidin-1-yl) ethyl)amino)ethyl)amino)-acetamide (38.24% inhibition at 0.0025 mM); N-(isoindolin-2-yl)-N-methyl-2-((2-oxo-2-((2-(piperidin-1-yl)ethyl)amino)ethyl)(4-tolyl)amino)acetamide (6.97% inhibition at 0.0025 mM); neplanocin A
IC50: 0.00044 mM for 2-((2-((2-(ethylamino)ethyl)amino)-2-oxoethyl)(2-methyl-2H-indazol-5-yl)amino)-N-(isoindolin-2-yl)-N-methylacetamide (at pH 8.0 and 37°C); 0.00048 mM for 2-((2-((2-(ethylamino)ethyl)amino)-2-oxoethyl)(1-methyl-1H-indazol-5-yl)amino)-N-(isoindolin-2-yl)-N-methylacetamide (at pH 8.0 and 37°C); 0.00049 mM for aristeromycin (at pH 8.0 and 37°C); 0.00073 mM for 2-((4-(1H-pyrrol-1-yl)phenyl)(2-((2-(ethylamino)-ethyl)amino)-2-oxoethyl)amino)-N-(isoindolin-2-yl)-N-methylacetamide (at pH 8.0 and 37°C); 0.00203 mM for N-(isoindolin-2-yl)-N-methyl-2-((1-methyl-1H-indazol-5-yl)(2-oxo-2-((2-(piperidin-1-yl)ethyl)amino)ethyl)amino)-acetamide (at pH 8.0 and 37°C); 0.00413 mM for N-(isoindolin-2-yl)-N-methyl-2-((2-methyl-2H-indazol-5-yl)(2-oxo-2-((2-(piperidin-1-yl) ethyl)amino)ethyl)amino)-acetamide (at pH 8.0 and 37°C); 0.00552 mM for 3-deazaadenosine (at pH 8.0 and 37°C); 0.00761 mM for 2-((2-((2-(diethylamino)ethyl)amino)-2-oxoethyl)-(1-methyl-1H-indazol-5-yl)amino)-N-(isoindolin-2-yl)-N-methylacetamide (at pH 8.0 and 37°C); 0.01212 mM for 2-((4-(1H-pyrrol-1-yl)phenyl)(2-oxo-2-((2-(piperidin-1-yl)ethyl)amino)ethyl)amino)-N-(isoindolin-2-yl)-N-methylacetamide (at pH 8.0 and 37°C); 0.01408 mM for 2-((4-(1H-pyrrol-1-yl)phenyl)(2-((2-(diethylamino)-ethyl)amino)-2-oxoethyl)amino)-N-(isoindolin-2-yl)-N-methylacetamide (at pH 8.0 and 37°C); 0.0156 mM for 2-((2-((2-(ethylamino)ethyl)amino)-2-oxoethyl)(4-tolyl)amino)-N-(isoindolin-2-yl)-N-methylacetamide (at pH 8.0 and 37°C); 0.02534 mM for 2-((2-((2-(diethylamino)ethyl)amino)-2-oxoethyl)-(2-methyl-2H-indazol-5-yl)amino)-N-(isoindolin-2-yl)-N-methylacetamide (at pH 8.0 and 37°C); 0.07882 mM for 2-((2-((2-(diethylamino)ethyl)amino)-2-oxoethyl)(4-fluorophenyl)amino)-N-(isoindolin-2-yl)-N-methylacetamide (at pH 8.0 and 37°C); 0.1019 mM for N-(isoindolin-2-yl)-N-methyl-2-((2-oxo-2-((2-(piperidin-1-yl)ethyl)amino)ethyl)(4-tolyl)amino)acetamide (at pH 8.0 and 37°C); 0.214 mM for 2-((2-((2-(diethylamino)ethyl)amino)-2-oxoethyl)(4-tolyl)-amino)-N-(isoindolin-2-yl)-N-methylacetamide (at pH 8.0 and 37°C); 0.5 mM for 2-((2-((2-(diethylamino)ethyl)amino)-2-oxoethyl)(4-fluorophenyl)amino)-N-(isoindolin-2-yl)-N-methylacetamide (IC50 above 0.5 mM, at pH 8.0 and 37°C); 0.5 mM for 2-((4-fluorophenyl)(2-oxo-2-((2-(piperidin-1-yl)ethyl)-amino)ethyl)amino)-N-(isoindolin-2-yl)-N-methylacetamide (IC50 above 0.5 mM, at pH 8.0 and 37°C)
Names used: S-adenosyl-L-homocysteine hydrolase; SAHase

Li, Q.; Zhu, L.; Yan, Y.; Chai, D.; Li, J.; Xue, L. S-adenosyl homocysteine hydrolase (SAHH) accelerates flagellar regeneration in Dunaliella salina (2013), Curr. Microbiol., 67, 249-254.
Organisms: Dunaliella salina
Natural substrates and products: S-adenosyl-L-homocysteine + H2O -> L-homocysteine + adenosine
Inhibitors (-): 3-deazaadenosine
Function: physiological function (the enzyme participates in the regulation of flagellar regeneration of Dunaliella salina)
Expression: up-regulated (the enzyme is upregulated both at the protein and the transcription levels during pH shock-triggered flagellar regeneration of Dunaliella salina)
Localisation: cytoplasm; flagellum; nucleus
Cloning: expressed in Escherichia coli BL21(DE3) cells
Names used: S-adenosylhomocysteine hydrolase; SAHH

Qian, G.; Chen, C.; Zhou, R.; He, Y.; Shao, W. A thermostable S-adenosylhomocysteine hydrolase from Thermotoga maritima: properties and its application on S-adenosylhomocysteine production with enzymatic cofactor regeneration (2014), Enzyme Microb. Technol., 64-65, 33-37.
Organisms: Thermotoga maritima, Thermotoga maritima MSB8 / DSM 3109 / ATCC 43589
Protein: ahcY (O51933) [Thermotoga maritima, Thermotoga maritima MSB8 / DSM 3109 / ATCC 43589]
Natural substrates and products: S-adenosyl-L-homocysteine + H2O -> L-homocysteine + adenosine [Thermotoga maritima, Thermotoga maritima MSB8 / DSM 3109 / ATCC 43589]
Cofactors: NAD+ [Thermotoga maritima]
pH optimum: 8 (in the presence of 1 mM NAD+) [Thermotoga maritima]; 11.2 (in the presence of 8 mM NAD+) [Thermotoga maritima]
Temperature optimum: 85 °C (in the presence of 1 mM NAD+) [Thermotoga maritima]; 100 °C (in the presence of 8 mM NAD+) [Thermotoga maritima]
Cloning: expressed in Escherichia coli BL21(DE3) cells [Thermotoga maritima]
Purification: immobilized nickel-affinity column chromatography, and gel filtration [Thermotoga maritima]
Names used: S-adenosylhomocysteine hydrolase [Thermotoga maritima]; SAHase [Thermotoga maritima]

Wang, Y.; Kavran, J.M.; Chen, Z.; Karukurichi, K.R.; Leahy, D.J.; Cole, P.A. Regulation of S-adenosylhomocysteine hydrolase by lysine acetylation (2014), J. Biol. Chem., 289, 31361-31372.
Organisms: Homo sapiens
Protein: AHCY (P23526)
Natural substrates and products: L-homocysteine + adenosine + H2O <=> S-adenosyl-L-homocysteine; S-adenosyl-L-homocysteine + H2O <=> L-homocysteine + adenosine
Cofactors: NAD+
KM: 0.0139 mM for S-adenosyl-L-homocysteine (recombinant wild type enzyme, at pH 7.2 and 37°C); 0.0231 mM for S-adenosyl-L-homocysteine (mutant enzyme N27K, at pH 7.2 and 37°C); 0.0334 mM for S-adenosyl-L-homocysteine (mutant enzyme D293A, at pH 7.2 and 37°C)
kcat: 0.4 s-1 for S-adenosyl-L-homocysteine (mutant enzyme N27K, at pH 7.2 and 37°C); 0.56 s-1 for S-adenosyl-L-homocysteine (mutant enzyme D293A, at pH 7.2 and 37°C); 0.79 s-1 for S-adenosyl-L-homocysteine (recombinant wild type enzyme, at pH 7.2 and 37°C)
kcat/KM: 17 mM-1 s-1 for S-adenosyl-L-homocysteine (mutant enzyme D293A, at pH 7.2 and 37°C); 17 mM-1 s-1 for S-adenosyl-L-homocysteine (mutant enzyme N27K, at pH 7.2 and 37°C); 57 mM-1 s-1 for S-adenosyl-L-homocysteine (recombinant wild type enzyme, at pH 7.2 and 37°C); 2000 mM-1 s-1 for L-homocysteine (recombinant wild type enzyme, at pH 7.2 and 37°C)
Post-translational modification: acetylation (Lys401 and Lys408 acetylation of the enzyme changes hydrogen bonding patterns in its NAD+ binding regions and reduces its catalytic activity)
Variants: D293A (the mutant shows reduced catalytic efficiency with S-adenosyl-L-homocysteine compared to the wild type enzyme and no reaction with L-homocysteine); D422K (inactive); N27K (the mutant shows reduced catalytic efficiency with S-adenosyl-L-homocysteine compared to the wild type enzyme and no reaction with L-homocysteine)
Subunits: homotetramer (4 * 48000, SDS-PAGE)
Molecular weight: 48000 Da (4 * 48000, SDS-PAGE)
Crystal structure: hanging drop vapor diffusion method, using 200 mM sodium formate, 5-20% (w/v) PEG 3350, and 100 mM BisTris, pH 6.0-6.5
Cloning: expressed in Escherichia coli BL21(DE3) cells
Purification: chitin bead chromatography and Superdex 200 gel filtration
Names used: S-adenosylhomocysteine hydrolase; SAHH

Khare, P.; Gupta, A.K.; Gajula, P.K.; Sunkari, K.Y.; Jaiswal, A.K.; Das, S.; Bajpai, P.; Chakraborty, T.K.; Dube, A.; Saxena, A.K. Identification of novel S-adenosyl-L-homocysteine hydrolase inhibitors through homology-model-based virtual screening, synthesis, and biological evaluation (2012), J. Chem. Inf. Model., 52, 777-791.
Organisms: Leishmania donovani
Protein: D3K115 (isolate 2001)
Natural substrates and products: S-adenosyl-L-homocysteine + H2O -> L-homocysteine + adenosine
Cofactors: NAD+
Inhibitors (-): ethyl 3-[(2R,3R,4R,5S)-4-(acetyloxy)-3-[(tert-butoxycarbonyl)(methyl)amino]-5-(2,4-dioxo-3,4-dihydropyrimidin-1(2H)-yl)tetrahydrofuran-2-yl]propanoate (63.62% inhibition at 0.2 mM); ethyl 3-[(2R,3R,4R,5S)-4-(acetyloxy)-5-(4-amino-2-oxopyrimidin-1(2H)-yl)-3-[(tert-butoxycarbonyl)(methyl)amino]tetrahydrofuran-2-yl]propanoate (79.87% inhibition at 0.2 mM); ethyl 3-[(2R,3R,4R,5S)-4-(acetyloxy)-5-(6-amino-9H-purin-9-yl)-3-[(tert-butoxycarbonyl)(methyl)amino]tetrahydrofuran-2-yl]propanoate (57.21% inhibition at 0.2 mM); ethyl 3-[(2R,3R,4R,5S)-5-[2-(acetylamino)-6-[(diphenylcarbamoyl)oxy]-9H-purin-9-yl]-4-(acetyloxy)-3-[(tert-butoxycarbonyl)(methyl)amino]tetrahydrofuran-2-yl]propanoate (87.58% inhibition at 0.2 mM); ethyl 3-[(2R,3S,4R,5R)-5-(4-amino-2-oxopyrimidin-1(2H)-yl)-3-[(tert-butoxycarbonyl)amino]-4-hydroxytetrahydrofuran-2-yl]propanoate (81.13% inhibition at 0.2 mM)
IC50: 0.00043 mM for ethyl 3-[(2R,3R,4R,5S)-5-[2-(acetylamino)-6-[(diphenylcarbamoyl)oxy]-9H-purin-9-yl]-4-(acetyloxy)-3-[(tert-butoxycarbonyl)(methyl)amino]tetrahydrofuran-2-yl]propanoate (at pH 7.2 and 37°C); 0.0796 mM for ethyl 3-[(2R,3R,4R,5S)-4-(acetyloxy)-5-(4-amino-2-oxopyrimidin-1(2H)-yl)-3-[(tert-butoxycarbonyl)(methyl)amino]tetrahydrofuran-2-yl]propanoate (at pH 7.2 and 37°C); 0.0954 mM for ethyl 3-[(2R,3S,4R,5R)-5-(4-amino-2-oxopyrimidin-1(2H)-yl)-3-[(tert-butoxycarbonyl)amino]-4-hydroxytetrahydrofuran-2-yl]propanoate (at pH 7.2 and 37°C); 0.144 mM for ethyl 3-[(2R,3R,4R,5S)-4-(acetyloxy)-3-[(tert-butoxycarbonyl)(methyl)amino]-5-(2,4-dioxo-3,4-dihydropyrimidin-1(2H)-yl)tetrahydrofuran-2-yl]propanoate (at pH 7.2 and 37°C); 0.171 mM for ethyl 3-[(2R,3R,4R,5S)-4-(acetyloxy)-5-(6-amino-9H-purin-9-yl)-3-[(tert-butoxycarbonyl)(methyl)amino]tetrahydrofuran-2-yl]propanoate (at pH 7.2 and 37°C)
Source tissue: promastigote
Subunits: x * 52000, SDS-PAGE
Molecular weight: 52000 Da (x * 52000, SDS-PAGE)
Cloning: expressed in Escherichia coli BL21(DE3) Rosetta cells
Purification: Ni-NTA column chromatography
Names used: AdoHcyase; S-adenosyl-L-homocysteine hydrolase; S-AdoHcyase

Li, Q.; Mao, L.; Wang, R.; Zhu, L.; Xue, L. Overexpression of S-adenosylhomocysteine hydrolase (SAHH) in esophageal squamous cell carcinoma (ESCC) cell lines: effects on apoptosis, migration and adhesion of cells (2014), Mol. Biol. Rep., 41, 2409-2417.
Organisms: Homo sapiens
Natural substrates and products: S-adenosyl-L-homocysteine + H2O -> L-homocysteine + adenosine
Function: physiological function (the enzyme can promote apoptosis, inhibit migration and adhesion of esophageal squamous cell carcinoma cells suggesting that it may be involved in carcinogenesis of the esophagus)
Expression: down-regulated (the enzyme is downregulated in esophageal squamous cell carcinoma cells compared with normal esophageal epithelial cells)
Source tissue: EC-9706 cell; Eca-109 cell; esophageal epithelium; esophageal squamous cell carcinoma cell; HET-1A cell
Subunits: x * 48000, SDS-PAGE
Molecular weight: 48000 Da (x * 48000, SDS-PAGE)
Names used: S-adenosylhomocysteine hydrolase; SAHH

Manszewski, T.; Singh, K.; Imiolczyk, B.; Jaskolski, M. An enzyme captured in two conformational states Crystal structure of S-adenosyl-L-homocysteine hydrolase from Bradyrhizobium elkanii (2015), Acta Crystallogr. Sect. D, 71, 2422-2432 .
Organisms: Bradyrhizobium elkanii
Protein: ahcY (A0A087WNH6)
Natural substrates and products: S-adenosyl-L-homocysteine + H2O -> L-homocysteine + adenosine; S-adenosyl-L-homocysteine + H2O -> L-homocysteine + adenosine (the enzyme is involved in the enzymatic regulation of S-adenosyl-L-methionine (SAM)-dependent methylation reactions)
Cofactors: NAD+; NAD+ (mode of binding and oxidation state, overview)
Function: the substrate-binding domain, built from amino acid residues Gly6-Val221 and Met397-Val426, has an alpha/beta-fold. The central parallel beta-sheet is built from seven beta-strands, structure overview. The C-terminal domain, formed by residues Leu427-Tyr473, has a helix-loop-helix-loop fold. Ligand-induced conformational change. Adenosine-binding site in the ligand-free subunit; physiological function (S-adenosyl-L-homocysteine hydrolase (SAHase) is involved in the enzymatic regulation of S-adenosyl-L-methionine (SAM)-dependent methylation reactions. After methyl-group transfer from SAM, S-adenosyl-L-homocysteine (SAH) is formed as a byproduct, which in turn is hydrolyzed to adenosine (Ado) and homocysteine (Hcy) by SAHase); physiological function (the enzyme is involved in the enzymatic regulation of S-adenosyl-L-methionine (SAM)-dependent methylation reactions)
Subunits: homotetramer (4 * 52000, SDS-PAGE); homotetramer (the protein crystallizes in its biologically relevant tetrameric form, a dimer of two tight dimers (AB and CD)); analysis of domain organization of substrate-binding domain, NAD+ cofactor-binding domain and dimerization domain in the subunits, quaternary interactions between the subunits, overview; tetramer (x * 52000, SDS-PAGE); tetramer (three subunits are in a closed conformation enforced by complex formation with the adenosine product of the enzymatic reaction. The fourth subunit is ligand-free and has an open conformation. Domain movement of the enzyme induced by the binding of its natural ligands. The centre of the tetramer is formed by the cofactor-binding domains, while the substrate-binding domains are located outside the core of the enzyme, where they are much more mobile than the rigid central part)
Crystal structure: crystallization is conducted by vapour diffusion in hanging drops at 19°C. Crystal structure is solved at a resolution of 1.74 A, revealing a homotetramer in the asymmetric unit of space group P2(1)2(1)2; hanging drop vapor diffusion method, using 0.2 M ammonium acetate, 20%(w/v) polyethylene glycol 3350, pH 7.1; purified recombinant detagged enzyme, hanging drop vapour diffusion method, mixing of 12 mg/ml protein in 20 mM Tris, pH 8.0, 50 mM NaCl, with reservoir solution consisting of 0.2 M ammonium acetate, 20% w/v PEG 3350, pH 7.1, 18°C, X-ray diffraction structure determination and analysis at 1.74 A reoslution, molecular replacement using the atomic coordinates of chain A of SAHase from Brucella melitensis (PDB ID 3n58) as template, modelling
Cloning: expressed in Escherichia coli BL21 Star (DE3) cells; expression in Escherichia coli BL21 Star (DE3); recombinant expression of His6-tagged enzyme in Escherichia coli strain BL21 Star (DE3)
Purification: Ni-NTA column chromatography; Ni-NTA column chromatography and gel filtration; recombinant His6-tagged enzyme from Escherichia coli strain BL21 Star (DE3) by nickel affinity chromatography, tag cleavage by TEV protease, another step of nickel-affinity chromatography to remove the His-tag debris and His-tagged TEV protease, followed by gel filtration
Names used: AHCY; BeSAHase; S-adenosyl-L-homocysteine hydrolase; SAHase

Lozada-Ramirez, J.; Sanchez-Ferrer, A.; Garcia-Carmona, F. Recombinant S-adenosylhomocysteine hydrolase from thermotoga maritima Cloning, overexpression, characterization, and thermal purification studies (2013), Appl. Biochem. Biotechnol., 170, 639-653 .
Organisms: Thermotoga maritima, Thermotoga maritima DSM 3109
Protein: ahcY (O51933) [Thermotoga maritima, Thermotoga maritima DSM 3109]
Substrates and products: S-adenosyl-L-homocysteine + H2O -> L-homocysteine + adenosine [Thermotoga maritima, Thermotoga maritima DSM 3109]
KM: 0.018 mM for S-adenosyl-L-homocysteine (pH 6.5, 75°C) [Thermotoga maritima]; 0.049 mM for adenosine (pH 6.5, 75°C) [Thermotoga maritima]; 0.135 mM for L-homocysteine (pH 6.5, 75°C) [Thermotoga maritima]
Subunits: tetramer (4 * 44000, SDS-PAGE) [Thermotoga maritima]
Molecular weight: 180000 Da (gel filtration) [Thermotoga maritima]
pH optimum: 6.5 [Thermotoga maritima]
pH range: 6-7 (pH 6.0: about 65% of maximal activity, pH 7.0: about 55% of maximal activity) [Thermotoga maritima]
Temperature optimum: 75 °C [Thermotoga maritima]
Temperature range: 60-85 °C (60°C: about 65% of maximal activity, 85°C: about 75% of maximal activity) [Thermotoga maritima]
Thermal stability: 75 °C (120 min, 5% loss of activity) [Thermotoga maritima]; 87.6 °C (melting temperature) [Thermotoga maritima]
Storage: -20°C, pH 6.5, 50 mM phosphate buffer, stable for at least 3 months [Thermotoga maritima]
Organic solvents: urea (the enzyme is stable in the presence of urea 6 M when pre-incubated at room temperature for 48 h) [Thermotoga maritima]
Cloning: overexpressed using Escherichia coli [Thermotoga maritima]
Purification: partially [Thermotoga maritima]
Names used: S-adenosylhomocysteine hydrolase [Thermotoga maritima]; SAHase [Thermotoga maritima]

Nakao, A.; Suzuki, H.; Ueno, H.; Iwasaki, H.; Setsuta, T.; Kashima, A.; Sunada, S. Discovery and structural analyses of S-adenosyl-L-homocysteine hydrolase inhibitors based on non-adenosine analogs (2015), Bioorg. Med. Chem., 23, 4952-4969 .
Organisms: Homo sapiens
Natural substrates and products: S-adenosyl-L-homocysteine + H2O -> L-homocysteine + adenosine
Inhibitors (-): (Z)-5'-fluoro-4',5'-didehydro-5'-deoxyadenosine (MDL-28842); 2-([5-chloro-2-(4-chlorophenoxy)phenyl][2-[(2,3-dihydro-1H-inden-2-yl)amino]-2-oxoethyl]amino)-N-[2-(pyrrolidin-1-yl)ethyl]acetamide; 2-[[5-chloro-2-(4-chlorophenoxy)phenyl](2-oxo-2-[[2-(pyrrolidin-1-yl)ethyl]amino]ethyl)amino]-N-cyclohexyl-N-methylacetamide; 2-[[5-chloro-2-(4-chlorophenoxy)phenyl](2-oxo-2-[[2-(pyrrolidin-1-yl)ethyl]amino]ethyl)amino]-N-methyl-N-(2-phenylethyl)acetamide; 2-[[5-chloro-2-(4-chlorophenoxy)phenyl](2-oxo-2-[[2-(pyrrolidin-1-yl)ethyl]amino]ethyl)amino]-N-methyl-N-[4-(2-nitrobenzene-1-sulfonyl)piperazin-1-yl]acetamide; 2-[[5-chloro-2-(4-chlorophenoxy)phenyl](2-[[(2-fluorophenyl)methyl]amino]-2-oxoethyl)amino]-N-[2-(pyrrolidin-1-yl)ethyl]acetamide; 2-[[5-chloro-2-(4-chlorophenoxy)phenyl][2-oxo-2-(4-phenylpiperidin-1-yl)ethyl]amino]-N-[2-(pyrrolidin-1-yl)ethyl]acetamide; 3'-deazaadenosine; dihydroxypropyladenine (DHPA); optimization of a series of S-adenosyl-L-homocysteine hydrolase (AdoHcyase) inhibitors based on non-adenosine analogues leads to very potent compounds; N-benzyl-2-[[5-chloro-2-(4-chlorophenoxy)phenyl](2-oxo-2-[[2-(pyrrolidin-1-yl)ethyl]amino]ethyl)amino]-N-methylacetamide; N2-[2-[(1-acetylpiperidin-4-yl)(methyl)amino]-2-oxoethyl]-N2-[5-chloro-2-(4-chlorophenoxy)phenyl]-N1-(2-pyrrolidin-1-ylethyl)glycinamide; N2-[5-chloro-2-(4-chlorophenoxy)phenyl]-N2-(2-[2,3-dihydro-1H-inden-2-yl(ethyl)amino]-2-oxoethyl)-N1-(2-pyrrolidin-1-ylethyl)glycinamide; N2-[5-chloro-2-(4-chlorophenoxy)phenyl]-N2-(2-[methyl(piperidin-4-yl)amino]-2-oxoethyl)-N1-(2-pyrrolidin-1-ylethyl)glycinamide; N2-[5-chloro-2-(4-chlorophenoxy)phenyl]-N2-(2-[methyl(trans-4-phenylcyclohexyl)amino]-2-oxoethyl)-N1-(2-pyrrolidin-1-ylethyl)glycinamide; N2-[5-chloro-2-(4-chlorophenoxy)phenyl]-N2-[2-(1,3-dihydro-2H-isoindol-2-yl)-2-oxoethyl]-N1-(2-pyrrolidin-1-ylethyl)glycinamide; N2-[5-chloro-2-(4-chlorophenoxy)phenyl]-N2-[2-[1,3-dihydro-2H-isoindol-2-yl(methyl)amino]-2-oxoethyl]-N1-(2-pyrrolidin-1-ylethyl)glycinamide (inhibitor compound crystal structure determination and analysis, overview. The single crystal X-ray structure of 14n shows an intramolecular eight-membered ring hydrogen bond interaction); N2-[5-chloro-2-(4-chlorophenoxy)phenyl]-N2-[2-[1,3-dihydro-2H-isoindol-2-yl(methyl)amino]-2-oxoethyl]-N1-[2-(ethylamino)ethyl]glycinamide hydrochloride; N2-[5-chloro-2-(4-chlorophenoxy)phenyl]-N2-[2-[1,3-dihydro-2H-isoindol-2-yl(methyl)amino]-2-oxoethyl]-N1-[2-(methylamino)ethyl]glycinamide hydrochloride; N2-[5-chloro-2-(4-chlorophenoxy)phenyl]-N2-[2-[2,3-dihydro-1H-inden-2-yl(methyl)amino]-2-oxoethyl]-N1-(2-piperidin-1-ylethyl)glycinamide; N2-[5-chloro-2-(4-chlorophenoxy)phenyl]-N2-[2-[2,3-dihydro-1H-inden-2-yl(methyl)amino]-2-oxoethyl]-N1-(2-pyrrolidin-1-ylethyl)glycinamide; N2-[5-chloro-2-(4-chlorophenoxy)phenyl]-N2-[2-[2,3-dihydro-1H-inden-2-yl(methyl)amino]-2-oxoethyl]-N1-(3-pyrrolidin-1-ylpropyl)glycinamide; N2-[5-chloro-2-(4-chlorophenoxy)phenyl]-N2-[2-[2,3-dihydro-1H-inden-2-yl(methyl)amino]-2-oxoethyl]-N1-methyl(2-pyrrolidin-1-ylethyl)glycinamide; N2-[5-chloro-2-(4-chlorophenoxy)phenyl]-N2-[2-[2,3-dihydro-1H-inden-2-yl(methyl)amino]-2-oxoethyl]-N1-[2-(dimethylamino)ethyl]glycinamide; N2-[5-chloro-2-(4-chlorophenoxy)phenyl]-N2-[2-[3,4-dihydroisoquinolin-2(1H)-yl(methyl)amino]-2-oxoethyl]-N1-(2-pyrrolidin-1-ylethyl)glycinamide; N2-[5-chloro-2-(4-chlorophenoxy)phenyl]-N2-[2-[3,4-dihydroisoquinolin-2(1H)-yl]-2-oxoethyl]-N1-(2-pyrrolidin-1-ylethyl)glycinamide; N2-[5-chloro-2-(4-chlorophenoxy)phenyl]-N2-[2-[3,4-dihydroquinolin-1(2H)-yl]-2-oxoethyl]-N1-(2-pyrrolidin-1-ylethyl)glycinamide; N2-[5-chloro-2-(4-chlorophenoxy)phenyl]-N2-[2-[methy-(phenyl)amino]-2-oxoethyl]-N1-(2-pyrrolidin-1-ylethyl)glycinamide; N2-[5-chloro-2-(4-chlorophenoxy)phenyl]-N2-[2-[methyl(1,2,3,4-tetrahydronaphtalen-2-yl)amino]-2-oxoethyl]-N1-(2-pyrrolidin-1-ylethyl)glycinamide; N2-[5-chloro-2-(4-chlorophenoxy)phenyl]-N2-[2-[methyl-[1-(methylsulfonyl)piperidin-4-yl]amino]-2-oxoethyl]-N1-(2-pyrrolidin-1-ylethyl)glycinamide
Inhibitors (-): N2-[5-chloro-2-(4-chlorophenoxy)phenyl]-N2-[2-[methyl-[4-(methylsulfonyl)piperadin-1-yl]amino]-2-oxoethyl]-N1-(2-pyrrolidin-1-ylethyl)glycinamide; N2-[5-chloro-2-(4-chlorophenoxy)phenyl]-N2-[2-[[1-(methoxycarbonyl)piperidin-4-yl](methyl)amino]-2-oxoethyl]-N1-(2-pyrrolidin-1-ylethyl)glycinamide; N2-[5-chloro-2-(4-chlorophenoxy)phenyl]-N2-[2-[[4-(methoxycarbonyl)piperidin-1-yl](methyl)amino]-2-oxoethyl]-N1-(2-pyrrolidin-1-ylethyl)glycinamide; neplanocin; tert-butyl (2R)-2-[2-([5-chloro-2-(4-chlorophenoxy)phenyl][2-[(2,3-dihydro-1H-inden-2-yl)(methyl)amino]-2-oxoethyl]amino)acetamido]pyrrolidine-1-carboxylate; tert-butyl (2S)-2-[2-([5-chloro-2-(4-chlorophenoxy)phenyl][2-[(2,3-dihydro-1H-inden-2-yl)(methyl)amino]-2-oxoethyl]amino)acetamido]pyrrolidine-1-carboxylate; tert-butyl 2-[2-([5-chloro-2-(4-chlorophenoxy)phenyl][2-[(2,3-dihydro-1H-inden-2-yl)(methyl)amino]-2-oxoethyl]amino)acetamido]piperidine-1-carboxylate; tert-butyl 3-[2-([5-chloro-2-(4-chlorophenoxy)phenyl][2-[(2,3-dihydro-1H-inden-2-yl)(methyl)amino]-2-oxoethyl]amino)acetamido]piperidine-1-carboxylate; tert-butyl 3-[2-([5-chloro-2-(4-chlorophenoxy)phenyl][2-[(2,3-dihydro-1H-inden-2-yl)(methyl)amino]-2-oxoethyl]amino)acetamido]pyrrolidine-1-carboxylate; tert-butyl [2-[2-([5-chloro-2-(4-chlorophenoxy)phenyl][2-[(2,3-dihydro-1H-inden-2-yl)(methyl)amino]-2-oxoethyl]amino)acetamido]ethyl]ethylcarbamate; tert-butyl [2-[2-([5-chloro-2-(4-chlorophenoxy)phenyl][2-[(2,3-dihydro-1H-inden-2-yl)(methyl)amino]-2-oxoethyl]amino)acetamido]ethyl]methylcarbamate; tert-butyl [2-[2-([5-chloro-2-(4-chlorophenoxy)phenyl][2-[(2,3-dihydro-1H-inden-2-yl)(methyl)amino]-2-oxoethyl]amino)acetamido]ethyl]propan-2-ylcarbamate
IC50: 0.000005 mM for N2-[5-chloro-2-(4-chlorophenoxy)phenyl]-N2-[2-[1,3-dihydro-2H-isoindol-2-yl(methyl)amino]-2-oxoethyl]-N1-[2-(methylamino)ethyl]glycinamide hydrochloride (pH 7.2, 37°C); 0.0000085 mM for N2-[5-chloro-2-(4-chlorophenoxy)phenyl]-N2-[2-[1,3-dihydro-2H-isoindol-2-yl(methyl)amino]-2-oxoethyl]-N1-[2-(ethylamino)ethyl]glycinamide hydrochloride (pH 7.2, 37°C); 0.000013 mM for N2-[5-chloro-2-(4-chlorophenoxy)phenyl]-N2-[2-[1,3-dihydro-2H-isoindol-2-yl(methyl)amino]-2-oxoethyl]-N1-(2-pyrrolidin-1-ylethyl)glycinamide (pH 7.2, 37°C); 0.000044 mM for N2-[5-chloro-2-(4-chlorophenoxy)phenyl]-N2-[2-[[4-(methoxycarbonyl)piperidin-1-yl](methyl)amino]-2-oxoethyl]-N1-(2-pyrrolidin-1-ylethyl)glycinamide (pH 7.2, 37°C); 0.000049 mM for N2-[5-chloro-2-(4-chlorophenoxy)phenyl]-N2-[2-[methyl-[4-(methylsulfonyl)piperadin-1-yl]amino]-2-oxoethyl]-N1-(2-pyrrolidin-1-ylethyl)glycinamide (pH 7.2, 37°C); 0.000049 mM for tert-butyl [2-[2-([5-chloro-2-(4-chlorophenoxy)phenyl][2-[(2,3-dihydro-1H-inden-2-yl)(methyl)amino]-2-oxoethyl]amino)acetamido]ethyl]propan-2-ylcarbamate (pH 7.2, 37°C); 0.000052 mM for N2-[5-chloro-2-(4-chlorophenoxy)phenyl]-N2-[2-[2,3-dihydro-1H-inden-2-yl(methyl)amino]-2-oxoethyl]-N1-(2-pyrrolidin-1-ylethyl)glycinamide (pH 7.2, 37°C); 0.00006 mM for tert-butyl [2-[2-([5-chloro-2-(4-chlorophenoxy)phenyl][2-[(2,3-dihydro-1H-inden-2-yl)(methyl)amino]-2-oxoethyl]amino)acetamido]ethyl]ethylcarbamate (pH 7.2, 37°C); 0.00007 mM for tert-butyl [2-[2-([5-chloro-2-(4-chlorophenoxy)phenyl][2-[(2,3-dihydro-1H-inden-2-yl)(methyl)amino]-2-oxoethyl]amino)acetamido]ethyl]methylcarbamate (pH 7.2, 37°C); 0.000081 mM for N2-[5-chloro-2-(4-chlorophenoxy)phenyl]-N2-[2-[methyl(1,2,3,4-tetrahydronaphtalen-2-yl)amino]-2-oxoethyl]-N1-(2-pyrrolidin-1-ylethyl)glycinamide (pH 7.2, 37°C); 0.00011 mM for tert-butyl (2S)-2-[2-([5-chloro-2-(4-chlorophenoxy)phenyl][2-[(2,3-dihydro-1H-inden-2-yl)(methyl)amino]-2-oxoethyl]amino)acetamido]pyrrolidine-1-carboxylate (pH 7.2, 37°C); 0.00013 mM for N2-[5-chloro-2-(4-chlorophenoxy)phenyl]-N2-[2-[2,3-dihydro-1H-inden-2-yl(methyl)amino]-2-oxoethyl]-N1-[2-(dimethylamino)ethyl]glycinamide (pH 7.2, 37°C); 0.00015 mM for tert-butyl 2-[2-([5-chloro-2-(4-chlorophenoxy)phenyl][2-[(2,3-dihydro-1H-inden-2-yl)(methyl)amino]-2-oxoethyl]amino)acetamido]piperidine-1-carboxylate (pH 7.2, 37°C); 0.0002 mM for N2-[5-chloro-2-(4-chlorophenoxy)phenyl]-N2-[2-[3,4-dihydroisoquinolin-2(1H)-yl(methyl)amino]-2-oxoethyl]-N1-(2-pyrrolidin-1-ylethyl)glycinamide (pH 7.2, 37°C); 0.00023 mM for N2-[5-chloro-2-(4-chlorophenoxy)phenyl]-N2-[2-[methyl-[1-(methylsulfonyl)piperidin-4-yl]amino]-2-oxoethyl]-N1-(2-pyrrolidin-1-ylethyl)glycinamide (pH 7.2, 37°C); 0.00032 mM for N2-[5-chloro-2-(4-chlorophenoxy)phenyl]-N2-[2-[2,3-dihydro-1H-inden-2-yl(methyl)amino]-2-oxoethyl]-N1-(2-piperidin-1-ylethyl)glycinamide (pH 7.2, 37°C); 0.00033 mM for N2-[5-chloro-2-(4-chlorophenoxy)phenyl]-N2-[2-[2,3-dihydro-1H-inden-2-yl(methyl)amino]-2-oxoethyl]-N1-(3-pyrrolidin-1-ylpropyl)glycinamide (pH 7.2, 37°C); 0.00034 mM for 2-[[5-chloro-2-(4-chlorophenoxy)phenyl](2-oxo-2-[[2-(pyrrolidin-1-yl)ethyl]amino]ethyl)amino]-N-methyl-N-(2-phenylethyl)acetamide (pH 7.2, 37°C); 0.00038 mM for 2-[[5-chloro-2-(4-chlorophenoxy)phenyl](2-oxo-2-[[2-(pyrrolidin-1-yl)ethyl]amino]ethyl)amino]-N-cyclohexyl-N-methylacetamide (pH 7.2, 37°C); 0.00053 mM for N-benzyl-2-[[5-chloro-2-(4-chlorophenoxy)phenyl](2-oxo-2-[[2-(pyrrolidin-1-yl)ethyl]amino]ethyl)amino]-N-methylacetamide (pH 7.2, 37°C); 0.00053 mM for N2-[5-chloro-2-(4-chlorophenoxy)phenyl]-N2-(2-[methyl(trans-4-phenylcyclohexyl)amino]-2-oxoethyl)-N1-(2-pyrrolidin-1-ylethyl)glycinamide (pH 7.2, 37°C); 0.0006 mM for tert-butyl (2R)-2-[2-([5-chloro-2-(4-chlorophenoxy)phenyl][2-[(2,3-dihydro-1H-inden-2-yl)(methyl)amino]-2-oxoethyl]amino)acetamido]pyrrolidine-1-carboxylate (pH 7.2, 37°C); 0.00064 mM for N2-[5-chloro-2-(4-chlorophenoxy)phenyl]-N2-(2-[2,3-dihydro-1H-inden-2-yl(ethyl)amino]-2-oxoethyl)-N1-(2-pyrrolidin-1-ylethyl)glycinamide (pH 7.2, 37°C)
IC50: 0.00089 mM for N2-[5-chloro-2-(4-chlorophenoxy)phenyl]-N2-[2-[[1-(methoxycarbonyl)piperidin-4-yl](methyl)amino]-2-oxoethyl]-N1-(2-pyrrolidin-1-ylethyl)glycinamide (pH 7.2, 37°C); 0.00097 mM for 2-[[5-chloro-2-(4-chlorophenoxy)phenyl][2-oxo-2-(4-phenylpiperidin-1-yl)ethyl]amino]-N-[2-(pyrrolidin-1-yl)ethyl]acetamide (pH 7.2, 37°C); 0.0012 mM for tert-butyl 3-[2-([5-chloro-2-(4-chlorophenoxy)phenyl][2-[(2,3-dihydro-1H-inden-2-yl)(methyl)amino]-2-oxoethyl]amino)acetamido]piperidine-1-carboxylate (pH 7.2, 37°C); 0.0015 mM for tert-butyl 3-[2-([5-chloro-2-(4-chlorophenoxy)phenyl][2-[(2,3-dihydro-1H-inden-2-yl)(methyl)amino]-2-oxoethyl]amino)acetamido]pyrrolidine-1-carboxylate (pH 7.2, 37°C); 0.0023 mM for N2-[5-chloro-2-(4-chlorophenoxy)phenyl]-N2-[2-[3,4-dihydroquinolin-1(2H)-yl]-2-oxoethyl]-N1-(2-pyrrolidin-1-ylethyl)glycinamide (pH 7.2, 37°C); 0.0027 mM for N2-[5-chloro-2-(4-chlorophenoxy)phenyl]-N2-[2-[methy-(phenyl)amino]-2-oxoethyl]-N1-(2-pyrrolidin-1-ylethyl)glycinamide (pH 7.2, 37°C); 0.0046 mM for N2-[2-[(1-acetylpiperidin-4-yl)(methyl)amino]-2-oxoethyl]-N2-[5-chloro-2-(4-chlorophenoxy)phenyl]-N1-(2-pyrrolidin-1-ylethyl)glycinamide (pH 7.2, 37°C); 0.00878 mM for 2-[[5-chloro-2-(4-chlorophenoxy)phenyl](2-[[(2-fluorophenyl)methyl]amino]-2-oxoethyl)amino]-N-[2-(pyrrolidin-1-yl)ethyl]acetamide (pH 7.2, 37°C); 0.01136 mM for 2-([5-chloro-2-(4-chlorophenoxy)phenyl][2-[(2,3-dihydro-1H-inden-2-yl)amino]-2-oxoethyl]amino)-N-[2-(pyrrolidin-1-yl)ethyl]acetamide (pH 7.2, 37°C); 0.017 mM for N2-[5-chloro-2-(4-chlorophenoxy)phenyl]-N2-[2-[3,4-dihydroisoquinolin-2(1H)-yl]-2-oxoethyl]-N1-(2-pyrrolidin-1-ylethyl)glycinamide (pH 7.2, 37°C); 0.1 mM for N2-[5-chloro-2-(4-chlorophenoxy)phenyl]-N2-(2-[methyl(piperidin-4-yl)amino]-2-oxoethyl)-N1-(2-pyrrolidin-1-ylethyl)glycinamide (above, pH 7.2, 37°C); 0.1 mM for N2-[5-chloro-2-(4-chlorophenoxy)phenyl]-N2-[2-(1,3-dihydro-2H-isoindol-2-yl)-2-oxoethyl]-N1-(2-pyrrolidin-1-ylethyl)glycinamide (above, pH 7.2, 37°C); 0.1 mM for N2-[5-chloro-2-(4-chlorophenoxy)phenyl]-N2-[2-[2,3-dihydro-1H-inden-2-yl(methyl)amino]-2-oxoethyl]-N1-methyl(2-pyrrolidin-1-ylethyl)glycinamide (above, pH 7.2, 37°C)
Source tissue: commercial preparation (recombinant enzyme)
pH optimum: 7.2 (assay at)
Temperature optimum: 37 °C (assay at)
Crystal structure: purified enzyme in complex with inhibitor N2-[5-chloro-2-(4-chlorophenoxy)phenyl]-N2-[2-[1,3-dihydro-2H-isoindol-2-yl(methyl)amino]-2-oxoethyl]-N1-[2-(methylamino)ethyl]glycinamide hydrochloride, sitting drop vapor diffusion method, using a reservoir solution composed of 100 mM HEPES, pH 7.5, 13% w/v PEG 4000, 10% v/v 2-PrOH, and 0.5% v/v EtOAc, X-ray diffraction structure determination and analysis at 2.7 A resolution, modelling
Names used: AdoHcyase; S-adenosyl-L-homocysteine hydrolase